ZNF276 (zinc finger protein 276)
Signalling relations curated in SPIKE. Organism: Homo sapiens.

Interacts with: ZBTB8A (IP) [PMID 16189514, 16713569]; ATXN1 (IP) [PMID 16713569]